Reaction: H(+) (MNXM1) [side 1] + ADP (MNXM40333) [side 1] + gadoleic acid (MNXM54093) [side 2] + phosphate (MNXM9) [side 1] = ATP (MNXM3) [side 1] + gadoleic acid (MNXM54093) [side 1] + H2O (WATER) [side 1]
Mass and charge balanced. Transport between compartments.
Compounds:
- H(+) (MNXM1; mnx:PROTON), H, charge 1, SMILES [H+]
- ADP (MNXM40333; chebi:456216), C10H12N5O10P2, charge -3, SMILES NC1=NC=NC2=C1N=CN2[C@@H]1O[C@H](COP(=O)([O-])OP(=O)([O-])[O-])[C@@H](O)[C@H]1O
- gadoleic acid (MNXM54093; chebi:32419), C20H38O2, charge 0, SMILES CCCCCCCCCC/C=C\CCCCCCCC(=O)O
- phosphate (MNXM9; chebi:43474), HO4P, charge -2, SMILES [H]OP(=O)([O-])[O-]
- ATP (MNXM3; chebi:30616), C10H12N5O13P3, charge -4, SMILES NC1=NC=NC2=C1N=CN2[C@@H]1O[C@H](COP(=O)([O-])OP(=O)([O-])OP(=O)([O-])[O-])[C@@H](O)[C@H]1O
- H2O (WATER; mnx:WATER), H2O, charge 0, SMILES [H]O[H]

The same reaction in each source database:
- BiGG: ADP C10H12N5O10P2 [cytosol] + H+ [cytosol] + Phosphate [cytosol] + 9Z-Eicosenoic Acid [extracellular] = ATP C10H12N5O13P3 [cytosol] + H2O H2O [cytosol] + 9Z-Eicosenoic Acid [cytosol]
- VMH: Water [cytosol] + ATP [cytosol] + 9Z-eicosenoic acid [cytosol] => h [cytosol] + ADP [cytosol] + hydrogenphosphate [cytosol] + 9Z-eicosenoic acid [extracellular]

Names: HMR 0299

Source identifiers: BiGG HMR_0299, VMH HMR_0299
MetaNetX MNXR158299
